Reaction: UDP + Xyloglucan-Xylosyl-Residue = UDP-alpha-D-xylose + Xyloglucans
Not balanced or not checked.
Compounds:
- UDP (MNXM1102128; chebi:58223), C9H11N2O12P2, charge -3, SMILES O=C1C=CN([C@@H]2O[C@H](COP(=O)([O-])OP(=O)([O-])[O-])[C@@H](O)[C@H]2O)C(=O)N1
- Xyloglucan-Xylosyl-Residue (MNXM722648; seedM:cpd29623)
- UDP-alpha-D-xylose (MNXM1363954; chebi:57632), C14H20N2O16P2, charge -2, SMILES O=C1C=CN([C@@H]2O[C@H](COP(=O)([O-])OP(=O)([O-])O[C@H]3OC[C@@H](O)[C@H](O)[C@H]3O)[C@@H](O)[C@H]2O)C(=O)N1
- Xyloglucans (MNXM722649; seedM:cpd29624)

The same reaction in each source database:
- ModelSEED: UDP-xylose + Xyloglucans = UDP + Xyloglucan-Xylosyl-Residue

Names: 2.4.2.39-RXN.c; xyloglucan 6-xylosyltransferase
EC numbers: 2.4.2.39 (xyloglucan 6-xylosyltransferase)
Source identifiers: ModelSEED rxn27519
MetaNetX MNXR178080
